Enzyme class EC 4.3.3.-: Lyases > Carbon-nitrogen lyases > Amine-lyases

Members:

- EC 4.3.3.1: 3-ketovalidoxylamine C-N-lyase. 4-nitrophenyl-3-ketovalidamine = 5D-(5/6)-5-C-(hydroxymethyl)-2,6-dihydroxycyclohex-2-en-1-one + 4-nitroaniline
- EC 4.3.3.2: Transferred entry: 3.5.99.13 (strictosidine synthase)
- EC 4.3.3.3: Transferred entry: 3.5.99.15 (deacetylisoipecoside synthase)
- EC 4.3.3.4: Transferred entry: 3.5.99.16 (deacetylipecoside synthase)
- EC 4.3.3.5: 4'-demethylrebeccamycin synthase. 4'-demethylrebeccamycin + H2O = dichloroarcyriaflavin A + beta-D-glucose
- EC 4.3.3.6: pyridoxal 5'-phosphate synthase (glutamine hydrolyzing). aldehydo-D-ribose 5-phosphate + D-glyceraldehyde 3-phosphate + L-glutamine = pyridoxal 5'-phosphate + L-glutamate + phosphate + 3 H2O + H(+)
- EC 4.3.3.7: 4-hydroxy-tetrahydrodipicolinate synthase. L-aspartate 4-semialdehyde + pyruvate = (2S,4S)-4-hydroxy-2,3,4,5-tetrahydrodipicolinate + H2O + H(+)
- EC 4.3.3.8: mimosinase. L-mimosine + H2O = 3-hydroxy-4H-pyrid-4-one + pyruvate + NH4(+)
- EC 4.3.3.9: indigoidine synthase. 2 FMN + 2 L-glutamine + 2 ATP + O2 = indigoidine + 2 FMNH2 + 2 AMP + 2 diphosphate + 2 H2O
- EC 4.3.3.n1: Transferred entry: 4.1.99.20 (3-amino-4-hydroxybenzoate synthase)
